# cg0317 regulon

Organism: Corynebacterium glutamicum ATCC 13032
Source: CoryneRegNet 7

Repressed targets (5):
Operon starting at cg0318
  - arsX (cg0319): experimental, PMID 16204540, 17061211, 18591244
  - arsC1 (cg0318): site atgtccgtcattatatatagacgcacat, experimental, PMID 16204540, 17061211, 18591244
Operon starting at cg1705
  - arsC2 (cg1705): site tgtcgatattgaaagtattttgaatatcgaca, experimental, PMID 18591244
  - cg1706: experimental, PMID 18591244
  - cg1707: experimental, PMID 18591244
